A KEGG module

[Reaction steps]
1) Xanthine => Urate. Xanthine + NAD+ + H2O <=> Urate + NADH + H+ (R02103, EC 1.17.1.4); catalysed by xanthine dehydrogenase molybdenum-binding subunit (ygeS, xdhA, K00087), xanthine dehydrogenase/oxidase (XDH, K00106), xanthine dehydrogenase YagR molybdenum-binding subunit (yagR, K11177), xanthine dehydrogenase YagS FAD-binding subunit (yagS, K11178), xanthine dehydrogenase FAD-binding subunit (ygeT, xdhB, K13479), xanthine dehydrogenase iron-sulfur-binding subunit (ygeU, xdhC, K13480), xanthine dehydrogenase small subunit (xdhA, K13481), xanthine dehydrogenase large subunit (xdhB, K13482), xanthine dehydrogenase YagT iron-sulfur-binding subunit (yagT, K13483). Genes: human XDH; Arabidopsis XDH1, XDH2; E. coli xdhA, paoC, paoB, xdhB, xdhC, paoA. Alternatively: Xanthine + H2O + Oxygen <=> Urate + Hydrogen peroxide (R02107, EC 1.17.3.2); catalysed by xanthine dehydrogenase/oxidase (XDH, K00106). Genes: human XDH; Arabidopsis XDH1, XDH2.
2) Urate => 5-Hydroxyisourate. Urate + Oxygen + H2O <=> 5-Hydroxyisourate + Hydrogen peroxide (R02106, EC 1.7.3.3); catalysed by urate oxidase (uaZ, K00365), urate oxidase / 2-oxo-4-hydroxy-4-carboxy-5-ureidoimidazoline decarboxylase (pucL, K16838). Genes: Arabidopsis AT2G26230. Alternatively: Urate + NADH + H+ + Oxygen <=> 5-Hydroxyisourate + NAD+ + H2O (R09514, EC 1.14.13.113); catalysed by FAD-dependent urate hydroxylase (hpxO, K16839), FAD-dependent urate hydroxylase (hpyO, K22879).
3) 5-Hydroxyisourate => 5-Hydroxy-2-oxo-4-ureido-2,5-dihydro-1H-imidazole-5-carboxylate. 5-Hydroxyisourate + H2O <=> 5-Hydroxy-2-oxo-4-ureido-2,5-dihydro-1H-imidazole-5-carboxylate (R06601, EC 3.5.2.17); catalysed by 5-hydroxyisourate hydrolase (uraH, pucM, K07127), 5-hydroxyisourate hydrolase / 2-oxo-4-hydroxy-4-carboxy-5-ureidoimidazoline decarboxylase (TTHL, K13484). Genes: Arabidopsis TTL; E. coli hiuH.
4) 5-Hydroxy-2-oxo-4-ureido-2,5-dihydro-1H-imidazole-5-carboxylate => (S)-Allantoin. 5-Hydroxy-2-oxo-4-ureido-2,5-dihydro-1H-imidazole-5-carboxylate <=> (S)-Allantoin + CO2 (R06604, EC 4.1.1.97); catalysed by 5-hydroxyisourate hydrolase / 2-oxo-4-hydroxy-4-carboxy-5-ureidoimidazoline decarboxylase (TTHL, K13484), 2-oxo-4-hydroxy-4-carboxy-5-ureidoimidazoline decarboxylase (PRHOXNB, URAD, K13485), urate oxidase / 2-oxo-4-hydroxy-4-carboxy-5-ureidoimidazoline decarboxylase (pucL, K16838), 2-oxo-4-hydroxy-4-carboxy-5-ureidoimidazoline decarboxylase (hpxQ, K16840). Genes: human URAD; Arabidopsis TTL.
5) (S)-Allantoin => Allantoate. (S)-Allantoin + H2O <=> Allantoate (R02425, EC 3.5.2.5); catalysed by allantoinase (allB, K01466), allantoinase (hpxB, K16842). Genes: budding yeast DAL1; Arabidopsis ALN; E. coli allB.
6) Allantoate => Urea. Allantoate + H2O <=> (S)-Ureidoglycolate + Urea (R02422, EC 3.5.3.4); catalysed by allantoicase (alc, ALLC, K01477). Genes: human ALLC; budding yeast DAL2.

[Required orthologs, block by block]
1) xanthine dehydrogenase/oxidase (XDH, K00106) or [complex of xanthine dehydrogenase molybdenum-binding subunit (ygeS, xdhA, K00087) + xanthine dehydrogenase FAD-binding subunit (ygeT, xdhB, K13479) + xanthine dehydrogenase iron-sulfur-binding subunit (ygeU, xdhC, K13480)] or [complex of xanthine dehydrogenase small subunit (xdhA, K13481) + xanthine dehydrogenase large subunit (xdhB, K13482)] or [complex of xanthine dehydrogenase YagR molybdenum-binding subunit (yagR, K11177) + xanthine dehydrogenase YagS FAD-binding subunit (yagS, K11178) + xanthine dehydrogenase YagT iron-sulfur-binding subunit (yagT, K13483)]
2) urate oxidase (uaZ, K00365) or urate oxidase / 2-oxo-4-hydroxy-4-carboxy-5-ureidoimidazoline decarboxylase (pucL, K16838) or FAD-dependent urate hydroxylase (hpxO, K16839) or FAD-dependent urate hydroxylase (hpyO, K22879)
3) 5-hydroxyisourate hydrolase / 2-oxo-4-hydroxy-4-carboxy-5-ureidoimidazoline decarboxylase (TTHL, K13484) or [5-hydroxyisourate hydrolase (uraH, pucM, K07127), then [2-oxo-4-hydroxy-4-carboxy-5-ureidoimidazoline decarboxylase (PRHOXNB, URAD, K13485) or urate oxidase / 2-oxo-4-hydroxy-4-carboxy-5-ureidoimidazoline decarboxylase (pucL, K16838) or 2-oxo-4-hydroxy-4-carboxy-5-ureidoimidazoline decarboxylase (hpxQ, K16840)]]
4) allantoinase (allB, K01466) or allantoinase (hpxB, K16842)
5) allantoicase (alc, ALLC, K01477)

[Logical definition]
(K00106,(K00087+K13479+K13480),(K13481+K13482),(K11177+K11178+K13483)) (K00365,K16838,K16839,K22879) (K13484,(K07127 (K13485,K16838,K16840))) (K01466,K16842) K01477

[Organisms with the complete set]
787 genomes: Bacteria 534, Animals 238, Other 14, Protists 1
Including Monodelphis domestica (gray short-tailed opossum), Sarcophilus harrisii (Tasmanian devil), Antechinus flavipes (yellow-footed antechinus), Phascolarctos cinereus (koala), Trichosurus vulpecula (common brushtail), Petaurus breviceps papuanus (sugar glider)

Name of this module: Purine degradation, xanthine => urea
KEGG module M00546
Class: Pathway modules > Nucleotide metabolism > Purine metabolism

[Pathways]
Purine metabolism (map00230)
Metabolic pathways (map01100)
